Rab20 (MGI:MGI:102789)
GO-CAM causal activity model. Organism: Mus musculus.

Annotated activities:
- Rab20 acts causally upstream of or within cellular response to type II interferon [direct assay: PMID 19144319]
Other statements:
- Rab20 (located in phagocytic vesicle) [direct assay: PMID 19144319]